Pathway: daunorubicin biosynthesis
Organism: Streptomyces purpurascens

Class: Antibiotic biosynthesis

Member: Aklavinone 12-hydroxylase RdmE, gene rdmE, UniProt Q54530, EC 1.14.13.180
  aklavinone + NADPH + O2 + H(+) = epsilon-rhodomycinone + NADP(+) + H2O [RHEA:37835] PMID:10082933
  Cofactors: FAD
  Regulation: Inhibited by phenylglyoxal and 2,3-butanedione. NADP provides a partial protection against inhibition by phenylglyoxal. Increasing the methanol concentration in the assay causes inhibition of the enzyme.
  Function: Involved in the biosynthesis of the anthracyclines carminomycin, rhodomycin and daunorubicin (daunomycin) which are aromatic polyketide antibiotics that exhibit high cytotoxicity and are widely applied in the chemotherapy of a variety of cancers. Catalyzes the incorporation of a hydroxyl group at position C-11 of aklavinone, resulting in epsilon-rhodomycinone. It cannot accept substrates glycosylated at position C-7 and is specific for the C-9R configuration of anthracyclines. It can use both NAD or NADP but it is slowly inactivated in the presence of NADH.
